4-amino-4-deoxy-beta-L-arabinose-lipid A biosynthesis in Pseudomonas syringae pv. syringae (strain B728a)

Class: Lipopolysaccharide metabolism

Member: Undecaprenyl phosphate-alpha-4-amino-4-deoxy-L-arabinose arabinosyl transferase, gene arnT (Psyr_2693), UniProt Q4ZSZ0, EC 2.4.2.43
  4-amino-4-deoxy-alpha-L-arabinopyranosyl di-trans,octa-cis-undecaprenyl phosphate + lipid IVA = lipid IIA + di-trans,octa-cis-undecaprenyl phosphate.
  Location: Cell inner membrane; Multi-pass membrane protein
  Evidence for the pathway: by sequence model
